Source: MiMeDB, the Microbial Metabolites Database

Reactions (main precursor => main product):
CL(19:0cycv8c/12:0(3-OH)/12:0/12:0) => 2-MLCL(19:0cycv8c/12:0(3-OH)/12:0/0:0); enzyme: Cardiolipin-specific deacylase 1, mitochondrial; found in 2 microbes, among them Saccharomyces cerevisiae, Schizosaccharomyces pombe; source RHEA
CL(19:0cycv8c/12:0(3-OH)/19:0cycv8c/12:0(3-OH)) => 2-MLCL(19:0cycv8c/12:0(3-OH)/19:0cycv8c/0:0); enzyme: Cardiolipin-specific deacylase 1, mitochondrial; found in 2 microbes, among them Saccharomyces cerevisiae, Schizosaccharomyces pombe; source RHEA
CL(19:0cycv8c/14:0/14:0/17:0cycw7c) => 2-MLCL(19:0cycv8c/0:0/14:0/17:0cycw7c); enzyme: Cardiolipin-specific deacylase 1, mitochondrial; found in 2 microbes, among them Saccharomyces cerevisiae, Schizosaccharomyces pombe; source RHEA
CL(19:0cycv8c/14:0/14:0/19:0cycv8c) => 2-MLCL(19:0cycv8c/0:0/14:0/19:0cycv8c); enzyme: Cardiolipin-specific deacylase 1, mitochondrial; found in 2 microbes, among them Saccharomyces cerevisiae, Schizosaccharomyces pombe; source RHEA
CL(19:0cycv8c/14:0/17:0cycw7c/14:0) => 2-MLCL(19:0cycv8c/14:0/17:0cycw7c/0:0); enzyme: Cardiolipin-specific deacylase 1, mitochondrial; found in 2 microbes, among them Saccharomyces cerevisiae, Schizosaccharomyces pombe; source RHEA
CL(19:0cycv8c/14:0/17:0cycw7c/17:0cycw7c) => 2-MLCL(19:0cycv8c/14:0/17:0cycw7c/0:0); enzyme: Cardiolipin-specific deacylase 1, mitochondrial; found in 2 microbes, among them Saccharomyces cerevisiae, Schizosaccharomyces pombe; source RHEA
CL(19:0cycv8c/14:0/19:0cycv8c/14:0) => 2-MLCL(19:0cycv8c/14:0/19:0cycv8c/0:0); enzyme: Cardiolipin-specific deacylase 1, mitochondrial; found in 2 microbes, among them Saccharomyces cerevisiae, Schizosaccharomyces pombe; source RHEA
CL(19:0cycv8c/15:0cyclo/14:0/15:0cyclo) => 2-MLCL(19:0cycv8c/15:0cyclo/14:0/0:0); enzyme: Cardiolipin-specific deacylase 1, mitochondrial; found in 2 microbes, among them Saccharomyces cerevisiae, Schizosaccharomyces pombe; source RHEA
CL(19:0cycv8c/15:0cyclo/14:0/19:0cycv8c) => 2-MLCL(19:0cycv8c/0:0/14:0/19:0cycv8c); enzyme: Cardiolipin-specific deacylase 1, mitochondrial; found in 2 microbes, among them Saccharomyces cerevisiae, Schizosaccharomyces pombe; source RHEA
CL(19:0cycv8c/15:0cyclo/15:0cyclo/14:0) => 2-MLCL(19:0cycv8c/0:0/15:0cyclo/14:0); enzyme: Cardiolipin-specific deacylase 1, mitochondrial; found in 2 microbes, among them Saccharomyces cerevisiae, Schizosaccharomyces pombe; source RHEA
CL(19:0cycv8c/15:0cyclo/15:0cyclo/17:0cycw7c) => 2-MLCL(19:0cycv8c/15:0cyclo/15:0cyclo/0:0); enzyme: Cardiolipin-specific deacylase 1, mitochondrial; found in 2 microbes, among them Saccharomyces cerevisiae, Schizosaccharomyces pombe; source RHEA
CL(19:0cycv8c/15:0cyclo/16:0/19:0cycv8c) => 2-MLCL(19:0cycv8c/0:0/16:0/19:0cycv8c); enzyme: Cardiolipin-specific deacylase 1, mitochondrial; found in 2 microbes, among them Saccharomyces cerevisiae, Schizosaccharomyces pombe; source RHEA
CL(19:0cycv8c/15:0cyclo/16:1(9Z)/19:0cycv8c) => 2-MLCL(19:0cycv8c/0:0/16:1(9Z)/19:0cycv8c); enzyme: Cardiolipin-specific deacylase 1, mitochondrial; found in 2 microbes, among them Saccharomyces cerevisiae, Schizosaccharomyces pombe; source RHEA
CL(19:0cycv8c/15:0cyclo/17:0cycw7c/15:0cyclo) => 2-MLCL(19:0cycv8c/15:0cyclo/17:0cycw7c/0:0); enzyme: Cardiolipin-specific deacylase 1, mitochondrial; found in 2 microbes, among them Saccharomyces cerevisiae, Schizosaccharomyces pombe; source RHEA
CL(19:0cycv8c/15:0cyclo/17:0cycw7c/17:0cycw7c) => 2-MLCL(19:0cycv8c/15:0cyclo/17:0cycw7c/0:0); enzyme: Cardiolipin-specific deacylase 1, mitochondrial; found in 2 microbes, among them Saccharomyces cerevisiae, Schizosaccharomyces pombe; source RHEA
CL(19:0cycv8c/15:0cyclo/18:1(9Z)/19:0cycv8c) => 2-MLCL(19:0cycv8c/0:0/18:1(9Z)/19:0cycv8c); enzyme: Cardiolipin-specific deacylase 1, mitochondrial; found in 2 microbes, among them Saccharomyces cerevisiae, Schizosaccharomyces pombe; source RHEA
CL(19:0cycv8c/15:0cyclo/19:0cycv8c/14:0) => 2-MLCL(19:0cycv8c/0:0/19:0cycv8c/14:0); enzyme: Cardiolipin-specific deacylase 1, mitochondrial; found in 2 microbes, among them Saccharomyces cerevisiae, Schizosaccharomyces pombe; source RHEA
CL(19:0cycv8c/15:0cyclo/19:0cycv8c/15:0cyclo) => 2-MLCL(19:0cycv8c/15:0cyclo/19:0cycv8c/0:0); enzyme: Cardiolipin-specific deacylase 1, mitochondrial; found in 2 microbes, among them Saccharomyces cerevisiae, Schizosaccharomyces pombe; source RHEA
CL(19:0cycv8c/15:0cyclo/19:0cycv8c/16:0) => 2-MLCL(19:0cycv8c/0:0/19:0cycv8c/16:0); enzyme: Cardiolipin-specific deacylase 1, mitochondrial; found in 2 microbes, among them Saccharomyces cerevisiae, Schizosaccharomyces pombe; source RHEA
CL(19:0cycv8c/15:0cyclo/19:0cycv8c/16:1(9Z)) => 2-MLCL(19:0cycv8c/0:0/19:0cycv8c/16:1(9Z)); enzyme: Cardiolipin-specific deacylase 1, mitochondrial; found in 2 microbes, among them Saccharomyces cerevisiae, Schizosaccharomyces pombe; source RHEA
CL(19:0cycv8c/15:0cyclo/19:0cycv8c/18:1(9Z)) => 2-MLCL(19:0cycv8c/0:0/19:0cycv8c/18:1(9Z)); enzyme: Cardiolipin-specific deacylase 1, mitochondrial; found in 2 microbes, among them Saccharomyces cerevisiae, Schizosaccharomyces pombe; source RHEA
CL(19:0cycv8c/15:0cyclo/19:0cycv8c/19:0cycv8c) => 2-MLCL(19:0cycv8c/0:0/19:0cycv8c/19:0cycv8c); enzyme: Cardiolipin-specific deacylase 1, mitochondrial; found in 2 microbes, among them Saccharomyces cerevisiae, Schizosaccharomyces pombe; source RHEA
CL(19:0cycv8c/16:0/14:0/14:0) => 2-MLCL(19:0cycv8c/16:0/14:0/0:0); enzyme: Cardiolipin-specific deacylase 1, mitochondrial; found in 2 microbes, among them Saccharomyces cerevisiae, Schizosaccharomyces pombe; source RHEA
CL(19:0cycv8c/16:0/14:0/16:0) => 2-MLCL(19:0cycv8c/0:0/14:0/16:0); enzyme: Cardiolipin-specific deacylase 1, mitochondrial; found in 2 microbes, among them Saccharomyces cerevisiae, Schizosaccharomyces pombe; source RHEA
CL(19:0cycv8c/16:0/14:0/19:0cycv8c) => 2-MLCL(19:0cycv8c/16:0/14:0/0:0); enzyme: Cardiolipin-specific deacylase 1, mitochondrial; found in 2 microbes, among them Saccharomyces cerevisiae, Schizosaccharomyces pombe; source RHEA
CL(19:0cycv8c/16:0/16:0/14:0) => 2-MLCL(19:0cycv8c/0:0/16:0/14:0); enzyme: Cardiolipin-specific deacylase 1, mitochondrial; found in 2 microbes, among them Saccharomyces cerevisiae, Schizosaccharomyces pombe; source RHEA
CL(19:0cycv8c/16:0/16:0/17:0cycw7c) => 2-MLCL(19:0cycv8c/0:0/16:0/17:0cycw7c); enzyme: Cardiolipin-specific deacylase 1, mitochondrial; found in 2 microbes, among them Saccharomyces cerevisiae, Schizosaccharomyces pombe; source RHEA
CL(19:0cycv8c/16:0/16:1(9Z)/19:0cycv8c) => 2-MLCL(19:0cycv8c/0:0/16:1(9Z)/19:0cycv8c); enzyme: Cardiolipin-specific deacylase 1, mitochondrial; found in 2 microbes, among them Saccharomyces cerevisiae, Schizosaccharomyces pombe; source RHEA
CL(19:0cycv8c/16:0/17:0cycw7c/16:0) => 2-MLCL(19:0cycv8c/16:0/17:0cycw7c/0:0); enzyme: Cardiolipin-specific deacylase 1, mitochondrial; found in 2 microbes, among them Saccharomyces cerevisiae, Schizosaccharomyces pombe; source RHEA
CL(19:0cycv8c/16:0/17:0cycw7c/17:0cycw7c) => 2-MLCL(19:0cycv8c/16:0/17:0cycw7c/0:0); enzyme: Cardiolipin-specific deacylase 1, mitochondrial; found in 2 microbes, among them Saccharomyces cerevisiae, Schizosaccharomyces pombe; source RHEA
CL(19:0cycv8c/16:0/17:0cycw7c/19:0cycv8c) => 2-MLCL(19:0cycv8c/16:0/17:0cycw7c/0:0); enzyme: Cardiolipin-specific deacylase 1, mitochondrial; found in 2 microbes, among them Saccharomyces cerevisiae, Schizosaccharomyces pombe; source RHEA
CL(19:0cycv8c/16:0/18:1(9Z)/19:0cycv8c) => 2-MLCL(19:0cycv8c/0:0/18:1(9Z)/19:0cycv8c); enzyme: Cardiolipin-specific deacylase 1, mitochondrial; found in 2 microbes, among them Saccharomyces cerevisiae, Schizosaccharomyces pombe; source RHEA
CL(19:0cycv8c/16:0/19:0cycv8c/14:0) => 2-MLCL(19:0cycv8c/16:0/19:0cycv8c/0:0); enzyme: Cardiolipin-specific deacylase 1, mitochondrial; found in 2 microbes, among them Saccharomyces cerevisiae, Schizosaccharomyces pombe; source RHEA
CL(19:0cycv8c/16:0/19:0cycv8c/16:1(9Z)) => 2-MLCL(19:0cycv8c/0:0/19:0cycv8c/16:1(9Z)); enzyme: Cardiolipin-specific deacylase 1, mitochondrial; found in 2 microbes, among them Saccharomyces cerevisiae, Schizosaccharomyces pombe; source RHEA
CL(19:0cycv8c/16:0/19:0cycv8c/17:0cycw7c) => 2-MLCL(19:0cycv8c/16:0/19:0cycv8c/0:0); enzyme: Cardiolipin-specific deacylase 1, mitochondrial; found in 2 microbes, among them Saccharomyces cerevisiae, Schizosaccharomyces pombe; source RHEA
CL(19:0cycv8c/16:0/19:0cycv8c/18:1(9Z)) => 2-MLCL(19:0cycv8c/0:0/19:0cycv8c/18:1(9Z)); enzyme: Cardiolipin-specific deacylase 1, mitochondrial; found in 2 microbes, among them Saccharomyces cerevisiae, Schizosaccharomyces pombe; source RHEA
CL(19:0cycv8c/16:1(9Z)/14:0/14:0) => 2-MLCL(19:0cycv8c/16:1(9Z)/14:0/0:0); enzyme: Cardiolipin-specific deacylase 1, mitochondrial; found in 2 microbes, among them Saccharomyces cerevisiae, Schizosaccharomyces pombe; source RHEA
CL(19:0cycv8c/16:1(9Z)/14:0/16:1(9Z)) => 2-MLCL(19:0cycv8c/0:0/14:0/16:1(9Z)); enzyme: Cardiolipin-specific deacylase 1, mitochondrial; found in 2 microbes, among them Saccharomyces cerevisiae, Schizosaccharomyces pombe; source RHEA
CL(19:0cycv8c/16:1(9Z)/14:0/19:0cycv8c) => 2-MLCL(19:0cycv8c/16:1(9Z)/14:0/0:0); enzyme: Cardiolipin-specific deacylase 1, mitochondrial; found in 2 microbes; source RHEA
CL(19:0cycv8c/16:1(9Z)/16:1(9Z)/14:0) => 2-MLCL(19:0cycv8c/0:0/16:1(9Z)/14:0); enzyme: Cardiolipin-specific deacylase 1, mitochondrial; found in 2 microbes, among them Saccharomyces cerevisiae, Schizosaccharomyces pombe; source RHEA
CL(19:0cycv8c/16:1(9Z)/16:1(9Z)/17:0cycw7c) => 2-MLCL(19:0cycv8c/0:0/16:1(9Z)/17:0cycw7c); enzyme: Cardiolipin-specific deacylase 1, mitochondrial; found in 2 microbes, among them Saccharomyces cerevisiae, Schizosaccharomyces pombe; source RHEA
CL(19:0cycv8c/16:1(9Z)/17:0cycw7c/16:1(9Z)) => 2-MLCL(19:0cycv8c/16:1(9Z)/17:0cycw7c/0:0); enzyme: Cardiolipin-specific deacylase 1, mitochondrial; found in 2 microbes, among them Saccharomyces cerevisiae, Schizosaccharomyces pombe; source RHEA
CL(19:0cycv8c/16:1(9Z)/17:0cycw7c/17:0cycw7c) => 2-MLCL(19:0cycv8c/16:1(9Z)/17:0cycw7c/0:0); enzyme: Cardiolipin-specific deacylase 1, mitochondrial; found in 2 microbes, among them Saccharomyces cerevisiae, Schizosaccharomyces pombe; source RHEA
CL(19:0cycv8c/16:1(9Z)/17:0cycw7c/19:0cycv8c) => 2-MLCL(19:0cycv8c/16:1(9Z)/17:0cycw7c/0:0); enzyme: Cardiolipin-specific deacylase 1, mitochondrial; found in 2 microbes, among them Saccharomyces cerevisiae, Schizosaccharomyces pombe; source RHEA
CL(19:0cycv8c/16:1(9Z)/18:1(9Z)/19:0cycv8c) => 2-MLCL(19:0cycv8c/0:0/18:1(9Z)/19:0cycv8c); enzyme: Cardiolipin-specific deacylase 1, mitochondrial; found in 2 microbes, among them Saccharomyces cerevisiae, Schizosaccharomyces pombe; source RHEA
CL(19:0cycv8c/16:1(9Z)/19:0cycv8c/14:0) => 2-MLCL(19:0cycv8c/16:1(9Z)/19:0cycv8c/0:0); enzyme: Cardiolipin-specific deacylase 1, mitochondrial; found in 2 microbes, among them Saccharomyces cerevisiae, Schizosaccharomyces pombe; source RHEA
CL(19:0cycv8c/16:1(9Z)/19:0cycv8c/16:1(9Z)) => 2-MLCL(19:0cycv8c/16:1(9Z)/19:0cycv8c/0:0); enzyme: Cardiolipin-specific deacylase 1, mitochondrial; found in 2 microbes, among them Saccharomyces cerevisiae, Schizosaccharomyces pombe; source RHEA
CL(19:0cycv8c/16:1(9Z)/19:0cycv8c/17:0cycw7c) => 2-MLCL(19:0cycv8c/16:1(9Z)/19:0cycv8c/0:0); enzyme: Cardiolipin-specific deacylase 1, mitochondrial; found in 2 microbes, among them Saccharomyces cerevisiae, Schizosaccharomyces pombe; source RHEA
CL(19:0cycv8c/16:1(9Z)/19:0cycv8c/18:1(9Z)) => 2-MLCL(19:0cycv8c/0:0/19:0cycv8c/18:1(9Z)); enzyme: Cardiolipin-specific deacylase 1, mitochondrial; found in 2 microbes, among them Saccharomyces cerevisiae, Schizosaccharomyces pombe; source RHEA
CL(19:0cycv8c/17:0cycw7c/14:0/14:0) => 2-MLCL(19:0cycv8c/0:0/14:0/14:0); enzyme: Cardiolipin-specific deacylase 1, mitochondrial; found in 2 microbes, among them Saccharomyces cerevisiae, Schizosaccharomyces pombe; source RHEA
CL(19:0cycv8c/17:0cycw7c/14:0/17:0cycw7c) => 2-MLCL(19:0cycv8c/0:0/14:0/17:0cycw7c); enzyme: Cardiolipin-specific deacylase 1, mitochondrial; found in 2 microbes, among them Saccharomyces cerevisiae, Schizosaccharomyces pombe; source RHEA
CL(19:0cycv8c/17:0cycw7c/14:0/19:0cycv8c) => 2-MLCL(19:0cycv8c/0:0/14:0/19:0cycv8c); enzyme: Cardiolipin-specific deacylase 1, mitochondrial; found in 2 microbes, among them Saccharomyces cerevisiae, Schizosaccharomyces pombe; source RHEA
CL(19:0cycv8c/17:0cycw7c/17:0cycw7c/14:0) => 2-MLCL(19:0cycv8c/0:0/17:0cycw7c/14:0); enzyme: Cardiolipin-specific deacylase 1, mitochondrial; found in 2 microbes, among them Saccharomyces cerevisiae, Schizosaccharomyces pombe; source RHEA
CL(19:0cycv8c/17:0cycw7c/17:0cycw7c/19:0cycv8c) => 2-MLCL(19:0cycv8c/17:0cycw7c/17:0cycw7c/0:0); enzyme: Cardiolipin-specific deacylase 1, mitochondrial; found in 2 microbes, among them Saccharomyces cerevisiae, Schizosaccharomyces pombe; source RHEA
CL(19:0cycv8c/17:0cycw7c/19:0cycv8c/14:0) => 2-MLCL(19:0cycv8c/0:0/19:0cycv8c/14:0); enzyme: Cardiolipin-specific deacylase 1, mitochondrial; found in 2 microbes, among them Saccharomyces cerevisiae, Schizosaccharomyces pombe; source RHEA
CL(19:0cycv8c/17:0cycw7c/19:0cycv8c/17:0cycw7c) => 2-MLCL(19:0cycv8c/17:0cycw7c/19:0cycv8c/0:0); enzyme: Cardiolipin-specific deacylase 1, mitochondrial; found in 2 microbes, among them Saccharomyces cerevisiae, Schizosaccharomyces pombe; source RHEA
CL(19:0cycv8c/18:1(9Z)/14:0/14:0) => 2-MLCL(19:0cycv8c/18:1(9Z)/14:0/0:0); enzyme: Cardiolipin-specific deacylase 1, mitochondrial; found in 2 microbes, among them Saccharomyces cerevisiae, Schizosaccharomyces pombe; source RHEA
CL(19:0cycv8c/18:1(9Z)/14:0/18:1(9Z)) => 2-MLCL(19:0cycv8c/0:0/14:0/18:1(9Z)); enzyme: Cardiolipin-specific deacylase 1, mitochondrial; found in 2 microbes, among them Saccharomyces cerevisiae, Schizosaccharomyces pombe; source RHEA
CL(19:0cycv8c/18:1(9Z)/14:0/19:0cycv8c) => 2-MLCL(19:0cycv8c/18:1(9Z)/14:0/0:0); enzyme: Cardiolipin-specific deacylase 1, mitochondrial; found in 2 microbes, among them Saccharomyces cerevisiae, Schizosaccharomyces pombe; source RHEA
CL(19:0cycv8c/18:1(9Z)/17:0cycw7c/17:0cycw7c) => 2-MLCL(19:0cycv8c/18:1(9Z)/17:0cycw7c/0:0); enzyme: Cardiolipin-specific deacylase 1, mitochondrial; found in 2 microbes, among them Saccharomyces cerevisiae, Schizosaccharomyces pombe; source RHEA
CL(19:0cycv8c/18:1(9Z)/17:0cycw7c/18:1(9Z)) => 2-MLCL(19:0cycv8c/18:1(9Z)/17:0cycw7c/0:0); enzyme: Cardiolipin-specific deacylase 1, mitochondrial; found in 2 microbes, among them Saccharomyces cerevisiae, Schizosaccharomyces pombe; source RHEA
CL(19:0cycv8c/18:1(9Z)/18:1(9Z)/14:0) => 2-MLCL(19:0cycv8c/0:0/18:1(9Z)/14:0); enzyme: Cardiolipin-specific deacylase 1, mitochondrial; found in 2 microbes, among them Saccharomyces cerevisiae, Schizosaccharomyces pombe; source RHEA
CL(19:0cycv8c/18:1(9Z)/18:1(9Z)/17:0cycw7c) => 2-MLCL(19:0cycv8c/0:0/18:1(9Z)/17:0cycw7c); enzyme: Cardiolipin-specific deacylase 1, mitochondrial; found in 2 microbes, among them Saccharomyces cerevisiae, Schizosaccharomyces pombe; source RHEA
CL(19:0cycv8c/18:1(9Z)/19:0cycv8c/14:0) => 2-MLCL(19:0cycv8c/18:1(9Z)/19:0cycv8c/0:0); enzyme: Cardiolipin-specific deacylase 1, mitochondrial; found in 2 microbes, among them Saccharomyces cerevisiae, Schizosaccharomyces pombe; source RHEA
CL(19:0cycv8c/19:0cycv8c/14:0/14:0) => 2-MLCL(19:0cycv8c/0:0/14:0/14:0); enzyme: Cardiolipin-specific deacylase 1, mitochondrial; found in 2 microbes; source RHEA
CL(19:0cycv8c/19:0cycv8c/14:0/15:0cyclo) => 2-MLCL(19:0cycv8c/15:0cyclo/14:0/0:0); enzyme: Cardiolipin-specific deacylase 1, mitochondrial; found in 2 microbes, among them Saccharomyces cerevisiae, Schizosaccharomyces pombe; source RHEA
CL(19:0cycv8c/19:0cycv8c/14:0/16:0) => 2-MLCL(19:0cycv8c/0:0/14:0/16:0); enzyme: Cardiolipin-specific deacylase 1, mitochondrial; found in 2 microbes, among them Saccharomyces cerevisiae, Schizosaccharomyces pombe; source RHEA
CL(19:0cycv8c/19:0cycv8c/14:0/16:1(9Z)) => 2-MLCL(19:0cycv8c/0:0/14:0/16:1(9Z)); enzyme: Cardiolipin-specific deacylase 1, mitochondrial; found in 2 microbes; source RHEA
CL(19:0cycv8c/19:0cycv8c/14:0/17:0cycw7c) => 2-MLCL(19:0cycv8c/0:0/14:0/17:0cycw7c); enzyme: Cardiolipin-specific deacylase 1, mitochondrial; found in 2 microbes, among them Saccharomyces cerevisiae, Schizosaccharomyces pombe; source RHEA
CL(19:0cycv8c/19:0cycv8c/14:0/18:1(9Z)) => 2-MLCL(19:0cycv8c/0:0/14:0/18:1(9Z)); enzyme: Cardiolipin-specific deacylase 1, mitochondrial; found in 2 microbes, among them Saccharomyces cerevisiae, Schizosaccharomyces pombe; source RHEA
CL(19:0cycv8c/19:0cycv8c/14:0/19:0cycv8c) => 2-MLCL(19:0cycv8c/0:0/14:0/19:0cycv8c); enzyme: Cardiolipin-specific deacylase 1, mitochondrial; found in 2 microbes; source RHEA
CL(19:0cycv8c/19:0cycv8c/17:0cycw7c/14:0) => 2-MLCL(19:0cycv8c/0:0/17:0cycw7c/14:0); enzyme: Cardiolipin-specific deacylase 1, mitochondrial; found in 2 microbes; source RHEA
CL(19:0cycv8c/19:0cycv8c/17:0cycw7c/16:0) => 2-MLCL(19:0cycv8c/0:0/17:0cycw7c/16:0); enzyme: Cardiolipin-specific deacylase 1, mitochondrial; found in 2 microbes, among them Saccharomyces cerevisiae, Schizosaccharomyces pombe; source RHEA
CL(19:0cycv8c/19:0cycv8c/17:0cycw7c/16:1(9Z)) => 2-MLCL(19:0cycv8c/0:0/17:0cycw7c/16:1(9Z)); enzyme: Cardiolipin-specific deacylase 1, mitochondrial; found in 2 microbes, among them Saccharomyces cerevisiae, Schizosaccharomyces pombe; source RHEA
CL(19:0cycv8c/19:0cycv8c/17:0cycw7c/17:0cycw7c) => 2-MLCL(19:0cycv8c/19:0cycv8c/17:0cycw7c/0:0); enzyme: Cardiolipin-specific deacylase 1, mitochondrial; found in 2 microbes, among them Saccharomyces cerevisiae, Schizosaccharomyces pombe; source RHEA
CL(19:0cycv8c/19:0cycv8c/19:0cycv8c/14:0) => 2-MLCL(19:0cycv8c/0:0/19:0cycv8c/14:0); enzyme: Cardiolipin-specific deacylase 1, mitochondrial; found in 2 microbes, among them Saccharomyces cerevisiae, Schizosaccharomyces pombe; source RHEA
CL(19:0cycw8c/10:0/10:0/10:0) => 2-MLCL(19:0cycw8c/0:0/10:0/10:0); enzyme: Cardiolipin-specific deacylase 1, mitochondrial; found in 2 microbes, among them Saccharomyces cerevisiae, Schizosaccharomyces pombe; source RHEA
CL(19:1(9Z)/14:0/19:1(9Z)/14:0) => 2-MLCL(19:1(9Z)/0:0/19:1(9Z)/14:0); enzyme: Cardiolipin-specific deacylase 1, mitochondrial; found in 2 microbes, among them Saccharomyces cerevisiae, Schizosaccharomyces pombe; source RHEA
CL(19:1(9Z)/16:0/19:1(9Z)/16:0) => 2-MLCL(19:1(9Z)/0:0/19:1(9Z)/16:0); enzyme: Cardiolipin-specific deacylase 1, mitochondrial; found in 2 microbes, among them Saccharomyces cerevisiae, Schizosaccharomyces pombe; source RHEA
CL(19:1(9Z)/16:1(9Z)/19:1(9Z)/16:1(9Z)) => 2-MLCL(19:1(9Z)/0:0/19:1(9Z)/16:1(9Z)); enzyme: Cardiolipin-specific deacylase 1, mitochondrial; found in 2 microbes, among them Saccharomyces cerevisiae, Schizosaccharomyces pombe; source RHEA

Reaction type: Deacylation